L-isoleucine biosynthesis in Cronobacter sakazakii (strain ATCC BAA-894) (Enterobacter sakazakii)

Class: Amino-acid biosynthesis

Sub-pathway: L-isoleucine from 2-oxobutanoate
Step 2 of 4: Ketol-acid reductoisomerase (NADP(+)), gene ilvC (ESA_03781), UniProt A7MQH1, EC 1.1.1.86
  (2R)-2,3-dihydroxy-3-methylbutanoate + NADP(+) = (2S)-2-acetolactate + NADPH + H(+) [RHEA:22068]
  (2R,3R)-2,3-dihydroxy-3-methylpentanoate + NADP(+) = (S)-2-ethyl-2-hydroxy-3-oxobutanoate + NADPH + H(+) [RHEA:13493]
  Cofactors: Mg(2+)
  Evidence for the pathway: by sequence model
